Curated chemical-gene interactions, Comparative Toxicogenomics Database
Organism: Homo sapiens

The compound results in increased mutagenesis of gene:
- HPRT1 (PMID 8033153)

Compound: 1-nitrosopyrene (MeSH C044707)
